Organism: Escherichia coli K-12 MG1655
Source: ECMDB

## Proteins
Long-chain acyl-CoA thioesterase FadM (fadM, b0443, P77712)

## Metabolites
3,5-Tetradecadienoyl-CoA; Coenzyme A; Hydrogen ion; Water

Pathway: Oleic acid Oxidation (PW002025)